mir17a-1 (ZFIN:ZDB-MIRNAG-050609-18)
GO-CAM causal activity model. Organism: Danio rerio.

Annotated activities:
- mir17a-1 acts causally upstream of or within miRNA-mediated post-transcriptional gene silencing [author statement without traceable support: PMID 15774722]
- mir17a-1 has no recorded molecular function [no data found: GO_REF:0000015]
Other statements:
- mir17a-1 has no recorded location [no data found: GO_REF:0000015]